Fosl2 (MGI:MGI:102858)
Organism: Mus musculus
Type: Gene Ontology causal activity model

Annotated activities:
- Fosl2 has RNA polymerase II transcription regulatory region sequence-specific DNA binding [direct assay: PMID 19289495]
- Fosl2 has chromatin binding [direct assay: PMID 25547114]
- Fosl2 acts causally upstream of or within keratinocyte development [mutant phenotype: PMID 25547114]
- Fosl2 acts causally upstream of or within positive regulation of fibroblast proliferation [direct assay: PMID 7936655]
- Fosl2 acts causally upstream of or within positive regulation of transcription by RNA polymerase II [direct assay: PMID 25547114]
Other statements:
- Fosl2 (located in nucleus (part of keratinocyte)) [direct assay: PMID 25547114]